Adenylate cyclase bound to G(s) subunit alpha

Organism: Homo sapiens
Cofactors: Guanosine triphosphate, Magnesium

Reactions it takes part in
Adenylate cyclase type 2 + Guanine nucleotide-binding protein alpha => Adenylate cyclase bound to G(s) subunit alpha

Subunits
Adenylate cyclase type 2 (ADCY2, UniProt Q08462), EC 4.6.1.1. This is a membrane-bound, calmodulin-insensitive adenylyl cyclase.
Guanine nucleotide-binding protein G(s) subunit alpha isoforms short (GNAS, UniProt P63092). Guanine nucleotide-binding proteins (G proteins) are involved as modulators or transducers in various transmembrane signaling systems. The G(s) protein is involved in hormonal regulation of adenylate cyclase:it activates the cyclase in response to beta-adrenergic stimuli